tyrosine--arginine ligase
Rhea reaction RHEA:15345

Enzyme classification: EC 6.3.2.24, tyrosine--arginine ligase
Equation: L-tyrosine + L-arginine + ATP = L-tyrosyl-L-arginine + AMP + diphosphate + H(+)
Participants:
- L-tyrosine [L-tyrosine zwitterion]: CHEBI:58315; formula C9H11NO3, charge 0; SMILES [NH3+][C@@H](Cc1ccc(O)cc1)C(=O)[O-]
- L-arginine [L-argininium(1+)]: CHEBI:32682; formula C6H15N4O2, charge 1; SMILES NC(=[NH2+])NCCC[C@H]([NH3+])C(=O)[O-]
- ATP [ATP(4−)]: CHEBI:30616; formula C10H12N5O13P3, charge -4; SMILES Nc1ncnc2c1ncn2[C@@H]1O[C@H](COP(=O)([O-])OP(=O)([O-])OP(=O)([O-])[O-])[C@@H](O)[C@H]1O
- L-tyrosyl-L-arginine [L-tyrosiniumyl-L-arginine(1+)]: CHEBI:58184; formula C15H24N5O4, charge 1; SMILES NC(=[NH2+])NCCC[C@H](NC(=O)[C@@H]([NH3+])Cc1ccc(O)cc1)C(=O)[O-]
- AMP [adenosine 5'-monophosphate(2−)]: CHEBI:456215; formula C10H12N5O7P, charge -2; SMILES Nc1ncnc2c1ncn2[C@@H]1O[C@H](COP(=O)([O-])[O-])[C@@H](O)[C@H]1O
- diphosphate [diphosphate(3−)]: CHEBI:33019; formula HO7P2, charge -3; SMILES O=P([O-])([O-])OP(=O)([O-])O
- H(+) [hydron]: CHEBI:15378; formula H, charge 1; SMILES [H+]
Reaction SMILES (left to right): [NH3+][C@@H](CC1=CC=C(O)C=C1)C(=O)[O-].NC(=[NH2+])NCCC[C@H]([NH3+])C(=O)[O-].NC1=NC=NC2=C1N=CN2[C@@H]1O[C@H](COP(=O)([O-])OP(=O)([O-])OP(=O)([O-])[O-])[C@@H](O)[C@H]1O>>NC(=[NH2+])NCCC[C@H](NC(=O)[C@@H]([NH3+])CC1=CC=C(O)C=C1)C(=O)[O-].NC1=NC=NC2=C1N=CN2[C@@H]1O[C@H](COP(=O)([O-])[O-])[C@@H](O)[C@H]1O.O=P([O-])([O-])OP(=O)([O-])O.[H+]
Status: approved, chemically balanced.
Gene Ontology function: GO:0050367 tyrosine-arginine ligase activity
Cross-references: MetaCyc TYROSINE--ARGININE-LIGASE-RXN; KEGG R00735

Literature: PMID:3597366
